An enzyme

Name of this enzyme: Deleted entry
EC 3.4.99.7
Class: Hydrolases > Acting on peptide bonds (peptidases) > Endopeptidases of unknown catalytic mechanism (sub-subclass is currently empty)

Comment:
Deleted entry: euphorbain

History:
EC 3.4.99.7 created 1972, deleted 1989
